# C22972
KEGG compound C22972
Also called: GPI-anchor biosynthesis intermediate 9

[Properties]
- Formula: C64H115N4O48P4R(R1)(R2)

[Reactions]
- C22972 + H2O <=> C22966 + Hexadecanoic acid (R12687, EC 3.-.-.-)

[Pathways]
- Glycosylphosphatidylinositol (GPI)-anchor biosynthesis (map00563)
- Metabolic pathways (map01100)

[Comment]
- Generic compound in reaction hierarchy
- R = unsaturated fatty acyl
- R1 = fatty acyl
- R2 = protein
- Same as: G00142

[Cross-references]
- PubChem: 503268975
